Reaction: 17beta-Estradiol 17-(beta-D-glucuronide) <-> 17beta-Estradiol 17-(beta-D-glucuronide) (SABIO-RK)

Homo sapiens: enzyme, ABCC10 (Q5T3U5). Source: Characterization of the transport properties of human multidrug resistance protein 7 (MRP7, ABCC10) (PMID 12527806).
  17beta-Estradiol 17-(beta-D-glucuronide) => 17beta-Estradiol 17-(beta-D-glucuronide); cofactor ATP, Mg2+; rate law Michaelis-Menten; recombinant; pH 7.4, 37 °C; concentration(17beta-Estradiol 17-(beta-D-glucuronide)) 4e-07 to 0.0002 M, Vmax 8.85e-10 ± 3.333e-10 mol s^-1 g^-1, concentration(Mg2+) 0.01 M, concentration(ATP) 0.004 M, Km(17beta-Estradiol 17-(beta-D-glucuronide)) 5.78e-05 ± 1.5e-05 M
  17beta-Estradiol 17-(beta-D-glucuronide) => 17beta-Estradiol 17-(beta-D-glucuronide); inhibited by Cyclosporin A; cofactor ATP, Mg2+; rate law Competitive inhibition; recombinant; pH 7.4, 37 °C; concentration(Mg2+) 0.01 M, Ki(Cyclosporin A) 1.44e-05 M, concentration(ATP) 0.004 M, concentration(17beta-Estradiol 17-(beta-D-glucuronide)) 4e-07 to 0.0002 M, concentration(Cyclosporin A) 1e-05 M
  17beta-Estradiol 17-(beta-D-glucuronide) => 17beta-Estradiol 17-(beta-D-glucuronide); inhibited by MK 571; cofactor Mg2+, ATP; rate law Competitive inhibition; recombinant; pH 7.4, 37 °C; concentration(Mg2+) 0.01 M, concentration(17beta-Estradiol 17-(beta-D-glucuronide)) 4e-07 to 0.0002 M, concentration(ATP) 0.004 M, Ki(MK 571) 2.85e-05 M, concentration(MK 571) 3e-05 M
  17beta-Estradiol 17-(beta-D-glucuronide) => 17beta-Estradiol 17-(beta-D-glucuronide); inhibited by Sulfoglycolithocholate; cofactor Mg2+, ATP; rate law Competitive inhibition; recombinant; pH 7.4, 37 °C; concentration(Sulfoglycolithocholate) 1.5e-05 M, concentration(Mg2+) 0.01 M, concentration(ATP) 0.004 M, concentration(17beta-Estradiol 17-(beta-D-glucuronide)) 4e-07 to 0.0002 M, Ki(Sulfoglycolithocholate) 3.42e-05 M
  17beta-Estradiol 17-(beta-D-glucuronide) => 17beta-Estradiol 17-(beta-D-glucuronide); inhibited by Leukotriene C4; cofactor Mg2+, ATP; rate law Competitive inhibition; recombinant; pH 7.4, 37 °C; concentration(17beta-Estradiol 17-(beta-D-glucuronide)) 4e-07 to 0.0002 M, concentration(Leukotriene C4) 2e-06 M, concentration(Mg2+) 0.01 M, concentration(ATP) 0.004 M, Ki(Leukotriene C4) 1.5e-06 M
Homo sapiens: enzyme, ABCC11 (Q96J66). Source: Transport of bile acids, sulfated steroids, estradiol 17-beta-D-glucuronide, and leukotriene C4 by human multidrug resistance protein 8 (ABCC11) (PMID 15537867).
  17beta-Estradiol 17-(beta-D-glucuronide) => 17beta-Estradiol 17-(beta-D-glucuronide); cofactor ATP; rate law Michaelis-Menten; recombinant; pH 7.4, 37 °C; Km(17beta-Estradiol 17-(beta-D-glucuronide)) 6.29e-05 ± 1.2e-05 M, Vmax 1.033e-09 ± 8.667e-11 mol s^-1 g^-1, Vmax/Km(17beta-Estradiol 17-(beta-D-glucuronide)) 1.667e-05 l g^-1 s^-1, concentration(17beta-Estradiol 17-(beta-D-glucuronide)) 0 to 0.00025 M
Homo sapiens:
  17beta-Estradiol 17-(beta-D-glucuronide) => 17beta-Estradiol 17-(beta-D-glucuronide); rate law Michaelis-Menten; recombinant; Vmax 1.858e-14 mol/s, concentration(17beta-Estradiol 17-(beta-D-glucuronide)) 0 to 0.0004 M, Km(17beta-Estradiol 17-(beta-D-glucuronide)) 3.04e-05 M